EC 1.14.13.61: 2-hydroxyquinoline 8-monooxygenase (BRENDA)
Synonyms: 2-oxo-1,2-dihydroquinoline 8-monooxygenase, 2-oxo-1,2-dihydroquinoline 8-monooxygenase (Pseudomonas putida strain 86 gene oxoO subunit), 2-oxo-1,2-dihydroquinoline 8-monooxygenase (Pseudomonas putida strain 86 gene oxoR subunit), 2-oxoquinoline 8-monooxygenase oxygenase, GenBank Y12654-derived protein GI 2072729, GenBank Y12655-derived protein GI 2072732, OMO, Oxygenase, 2-oxo-1,2-dihydroquinoline 8-mono-, Oxygenase, 2-oxo-1,2-dihydroquinoline 8-mono- (Pseudomonas putida strain 86 gene oxoO subunit), Oxygenase, 2-oxo-1,2-dihydroquinoline 8-mono- (Pseudomonas putida strain 86 gene oxoR subunit)

Protein in Pseudomonas putida: studied in [Rosche 1995a, Rosche 1997, Rosche 1995b, Martins 2005]
Reaction and mechanism in Pseudomonas putida: quinolin-2-ol + NADH + H+ + O2 = quinolin-2,8-diol + NAD+ + H2O (active site modulation by Rieske-[2Fe-2S] center oxidation/reduction) [Martins 2005]
Natural substrates and products in Pseudomonas putida: 2-Oxo-1,2-dihydroquinoline + NADH + O2 -> ? (second enzyme in the quinoline degradation pathway. The reductase component and the oxygenase component are inducible by the substrate 2-oxo-1,2-dihydroquinoline) [Rosche 1995a]; quinolin-2-ol + NADH + O2 -> quinolin-2,8-diol + NAD+ + H2O (the N-heteroaromatic compound quinoline acts as sole source of carbon, nitrogen, and energy in the aerobic soil bacterium) [Martins 2005]
Substrates and products in Pseudomonas putida: 2-Oxo-1,2-dihydroquinoline + NADH + O2 -> 8-Hydroxy-2-oxo-1,2-dihydroquinoline + NAD+ + H2O (no catalytic activity under anaerobic conditions) [Rosche 1995a]; the reductase component shows NADH:acceptor reductase activity with: cytochrome c, ferricyanide, 2,6-dichlorophenol indophenol and 2-(4-iodophenyl)-3-(4-nitrophenyl)-5-phenyl-2H-tetrazolium chloride [Rosche 1995a]; quinolin-2-ol + NADH + O2 -> quinolin-2,8-diol + NAD+ + H2O (the mononuclear Fe2+ ion and can open a pathway for dioxygen to bind in the substrate-containing active site, substrate binding structure, overview) [Martins 2005]
Cofactors in Pseudomonas putida: FAD (the reductase component contains 1 FAD) [Rosche 1995a]; NADH [Martins 2005]
Metals and ions in Pseudomonas putida: Fe2+ (enhances activity) [Rosche 1995a]; Iron (the reductase component contains 1 plant-type ferredoxin [2Fe-2S] cluster, the oxygenase component contains 6 Rieske-type [2Fe-2S]clusters and additional iron) [Rosche 1995a]; Iron (the oxygenase component is a Rieske [2Fe-2S]protein, the reductase component contains a [2Fe-2S]cluster. Study of the 2Fe-2S centres by EPR spectroscopy) [Rosche 1995b]; Fe2+ (the enzyme is a Rieske non-heme iron oxygenase, an active site Rieske-[2Fe-2S] center is involved in the enzyme complex, structure analysis of oxidized, reduced, and substrate bound states, overview) [Martins 2005]
Activators (+) in Pseudomonas putida: Polyethylene glycol (enhances activity) [Rosche 1995a]
Inhibitors (-) in Pseudomonas putida: 1,10-phenanthroline [Rosche 1995a]; 4,5-dihydroxy-1,3-benzene disulfonic acid [Rosche 1995a]; EDTA [Rosche 1995a]; iodoacetate [Rosche 1995a]; NEM [Rosche 1995a]; p-hydroxymercuribenzoate [Rosche 1995a]
Specific activity in Pseudomonas putida: 0.97 µmol/min/mg (oxygenase component) [Rosche 1995a]; 32.5 µmol/min/mg (reductase component) [Rosche 1995a]
Subunits in Pseudomonas putida: the reductase component is a monomer, 1 * 37000, SDS-PAGE. The oxygenase component is a hexamer, 6 * 55000, SDS-PAGE [Rosche 1995a]; x * 51200, calculation from nucleotide sequence, oxygenase component + x * 37000, calculation from nucleotide sequence, reductase component [Rosche 1997]; detailed enzyme structure analysis in oxidized, reduced, and substrate bound states, from cyrstal structure, overview [Martins 2005]
Molecular weight in Pseudomonas putida: 37000 Da (the reductase component is a monomer, 1 * 37000, SDS-PAGE. The oxygenase component is a hexamer, 6 * 55000, SDS-PAGE) [Rosche 1995a]; 39000 Da (reductase component, gel filtration) [Rosche 1995a]; 55000 Da (the reductase component is a monomer, 1 * 37000, SDS-PAGE. The oxygenase component is a hexamer, 6 * 55000, SDS-PAGE) [Rosche 1995a]; 330000 Da (oxygenase component, gel filtration) [Rosche 1995a]; 37000 Da (x * 51200, calculation from nucleotide sequence, oxygenase component + x * 37000, calculation from nucleotide sequence, reductase component) [Rosche 1997]; 51200 Da (x * 51200, calculation from nucleotide sequence, oxygenase component + x * 37000, calculation from nucleotide sequence, reductase component) [Rosche 1997]
pH optimum in Pseudomonas putida: 7.5 [Rosche 1995a]
Temperature optimum in Pseudomonas putida: 25-30 °C [Rosche 1995a]
Crystal structure in Pseudomonas putida: purified enzyme, hanging drop vapour diffusion method, 50 mg/ml protein in 10 mM Tris-HCl, pH 8.0, is mixed with reservoir solution, containing 3335% PEG 400, 200 mM ammonium tartrate, pH 6.5, in a 3:2 ratio with a resulting pH of 7.0, at aerobic conditions, 3 days at 17°C, under anaerobic conditions a reservoir solution containing 2930% PEG 400, 200 mM ammonium tartrate, 5 mM Na-dithionite, pH 6.5, is mixed with protein reduced by 5 mM Na-dithionite in a ratio of 2:2 at 15°C, X-ray diffraction structure determination and analysis at 2.5 A resolution [Martins 2005]
Purification in Pseudomonas putida: native enzyme by ion exchange and hydrophobic interaction chromatography, and gel filtration [Martins 2005]
Names used in Pseudomonas putida: 2-oxoquinoline 8-monooxygenase oxygenase [Martins 2005]; OMO [Martins 2005]

Protein in Pseudomonas putida 86: studied in [Rosche 1995a, Rosche 1997, Rosche 1995b, Martins 2005]
Natural substrates and products in Pseudomonas putida 86: 2-Oxo-1,2-dihydroquinoline + NADH + O2 -> ? (second enzyme in the quinoline degradation pathway. The reductase component and the oxygenase component are inducible by the substrate 2-oxo-1,2-dihydroquinoline) [Rosche 1995a]; quinolin-2-ol + NADH + O2 -> quinolin-2,8-diol + NAD+ + H2O (the N-heteroaromatic compound quinoline acts as sole source of carbon, nitrogen, and energy in the aerobic soil bacterium) [Martins 2005]
Substrates and products in Pseudomonas putida 86: 2-Oxo-1,2-dihydroquinoline + NADH + O2 -> 8-Hydroxy-2-oxo-1,2-dihydroquinoline + NAD+ + H2O (no catalytic activity under anaerobic conditions) [Rosche 1995a]; the reductase component shows NADH:acceptor reductase activity with: cytochrome c, ferricyanide, 2,6-dichlorophenol indophenol and 2-(4-iodophenyl)-3-(4-nitrophenyl)-5-phenyl-2H-tetrazolium chloride [Rosche 1995a]; quinolin-2-ol + NADH + O2 -> quinolin-2,8-diol + NAD+ + H2O (the mononuclear Fe2+ ion and can open a pathway for dioxygen to bind in the substrate-containing active site, substrate binding structure, overview) [Martins 2005]

References:
[Rosche 1995a] Rosche, B.; Tshisuaka, B.; Fetzner, S.; Lingens, F. 2-Oxo-1,2-dihydroquinoline 8-monooxygenase,a two-component enzyme system from Pseudomonas putida 86 (1995), J. Biol. Chem., 270, 17836-17842.
[Rosche 1997] Rosche, B.; Tshisuaka, B.; Hauer, B.; Lingens, F.; Fetzner, S. 2-Oxo-1,2-dihydroquinoline 8-monooxygenase: phylogenetic relationship to other multicomponent nonheme iron oxygenases (1997), J. Bacteriol., 179, 3549-3554.
[Rosche 1995b] Rosche, B.; Fetzner, S.; Lingens, F.; Nitschke, W.; Riedel, A. The 2Fe2S centres of the 2-oxo-1,2-dihydroquinoline 8-monooxygenase from Pseudomonas putida 86 studied by EPR spectroscopy (1995), Biochim. Biophys. Acta, 1252, 177-179.
[Martins 2005] Martins, B.M.; Svetlitchnaia, T.; Dobbek, H. 2-Oxoquinoline 8-monooxygenase oxygenase component: active site modulation by Rieske-[2Fe-2S] center oxidation/reduction (2005), Structure, 13, 817-824.